Data on one enzyme class from the literature (BRENDA) (part 2 of 8)
Reaction: L-tryptophan + tetrahydrobiopterin + O2 = 5-hydroxy-L-tryptophan + 4a-hydroxytetrahydrobiopterin
Inhibitors (-) in Homo sapiens: 4-[(diaminomethylidene)carbamoyl]-L-phenylalanine [Goldberg 2016b]; 4-[[(E)-amino(benzylamino)methylidene]carbamoyl]-L-phenylalanine [Goldberg 2016b]; 4-[[(E)-amino([[2-(1H-1,2,4-triazol-1-yl)phenyl]methyl]amino)methylidene]carbamoyl]-L-phenylalanine [Goldberg 2016b]; 4-[[(E)-amino([[2-(1H-pyrazol-1-yl)phenyl]methyl]amino)methylidene]carbamoyl]-L-phenylalanine [Goldberg 2016b]; 4-[[(E)-amino([[2-(2-azabicyclo[2.2.1]heptan-2-yl)phenyl]methyl]amino)methylidene]carbamoyl]-L-phenylalanine [Goldberg 2016b]; 4-[[(E)-amino([[2-(2-chlorophenoxy)-6-(piperidin-1-yl)phenyl]methyl]amino)methylidene]carbamoyl]-L-phenylalanine [Goldberg 2016b]; 4-[[(E)-amino([[2-(2-methoxyphenoxy)-6-(piperidin-1-yl)phenyl]methyl]amino)methylidene]carbamoyl]-L-phenylalanine [Goldberg 2016b]; 4-[[(E)-amino([[2-(2-methylphenoxy)-6-(piperidin-1-yl)phenyl]methyl]amino)methylidene]carbamoyl]-L-phenylalanine [Goldberg 2016b]; 4-[[(E)-amino([[2-(2-methylpiperidin-1-yl)phenyl]methyl]amino)methylidene]carbamoyl]-L-phenylalanine [Goldberg 2016b]; 4-[[(E)-amino([[2-(2H-1,2,3-triazol-2-yl)phenyl]methyl]amino)methylidene]carbamoyl]-L-phenylalanine [Goldberg 2016b]; 4-[[(E)-amino([[2-(3,5-dimethylpiperidin-1-yl)phenyl]methyl]amino)methylidene]carbamoyl]-L-phenylalanine [Goldberg 2016b]; 4-[[(E)-amino([[2-(3-azabicyclo[3.1.0]hexan-3-yl)phenyl]methyl]amino)methylidene]carbamoyl]-L-phenylalanine [Goldberg 2016b]; 4-[[(E)-amino([[2-(3-chlorophenoxy)-6-(piperidin-1-yl)phenyl]methyl]amino)methylidene]carbamoyl]-L-phenylalanine [Goldberg 2016b]; 4-[[(E)-amino([[2-(3-methoxyphenoxy)-6-(piperidin-1-yl)phenyl]methyl]amino)methylidene]carbamoyl]-L-phenylalanine [Goldberg 2016b]; 4-[[(E)-amino([[2-(3-methyl-1H-pyrazol-1-yl)phenyl]methyl]amino)methylidene]carbamoyl]-L-phenylalanine [Goldberg 2016b]; 4-[[(E)-amino([[2-(3-methylphenoxy)-6-(piperidin-1-yl)phenyl]methyl]amino)methylidene]carbamoyl]-L-phenylalanine [Goldberg 2016b]; 4-[[(E)-amino([[2-(3-methylpiperidin-1-yl)phenyl]methyl]amino)methylidene]carbamoyl]-L-phenylalanine [Goldberg 2016b]; 4-[[(E)-amino([[2-(4-benzylpiperidin-1-yl)phenyl]methyl]amino)methylidene]carbamoyl]-L-phenylalanine [Goldberg 2016b]; 4-[[(E)-amino([[2-(4-chlorophenoxy)-6-(piperidin-1-yl)phenyl]methyl]amino)methylidene]carbamoyl]-L-phenylalanine [Goldberg 2016b]; 4-[[(E)-amino([[2-(4-hydroxypiperidin-1-yl)phenyl]methyl]amino)methylidene]carbamoyl]-L-phenylalanine [Goldberg 2016b]; 4-[[(E)-amino([[2-(4-methoxyphenoxy)-6-(piperidin-1-yl)phenyl]methyl]amino)methylidene]carbamoyl]-L-phenylalanine [Goldberg 2016b]
Inhibitors (-) in Homo sapiens: 4-[[(E)-amino([[2-(4-methoxypiperidin-1-yl)phenyl]methyl]amino)methylidene]carbamoyl]-L-phenylalanine [Goldberg 2016b]; 4-[[(E)-amino([[2-(4-methyl-1H-imidazol-1-yl)phenyl]methyl]amino)methylidene]carbamoyl]-L-phenylalanine [Goldberg 2016b]; 4-[[(E)-amino([[2-(4-methylphenoxy)-6-(piperidin-1-yl)phenyl]methyl]amino)methylidene]carbamoyl]-L-phenylalanine [Goldberg 2016b]; 4-[[(E)-amino([[2-(4-phenylpiperidin-1-yl)phenyl]methyl]amino)methylidene]carbamoyl]-L-phenylalanine [Goldberg 2016b]; 4-[[(E)-amino([[2-(azepan-1-yl)-6-methoxyphenyl]methyl]amino)methylidene]carbamoyl]-L-phenylalanine [Goldberg 2016b]; 4-[[(E)-amino([[2-(azepan-1-yl)-6-phenoxyphenyl]methyl]amino)methylidene]carbamoyl]-L-phenylalanine [Goldberg 2016b]; 4-[[(E)-amino([[2-(azepan-1-yl)phenyl]methyl]amino)methylidene]carbamoyl]-L-phenylalanine [Goldberg 2016b]; 4-[[(E)-amino([[2-(azetidin-1-yl)phenyl]methyl]amino)methylidene]carbamoyl]-L-phenylalanine [Goldberg 2016b]; 4-[[(E)-amino([[2-(cyclobutyloxy)-6-(piperidin-1-yl)phenyl]methyl]amino)methylidene]carbamoyl]-L-phenylalanine [Goldberg 2016b]; 4-[[(E)-amino([[2-(cyclohexyloxy)-6-(piperidin-1-yl)phenyl]methyl]amino)methylidene]carbamoyl]-L-phenylalanine [Goldberg 2016b]; 4-[[(E)-amino([[2-(diethylamino)phenyl]methyl]amino)methylidene]carbamoyl]-L-phenylalanine [Goldberg 2016b]; 4-[[(E)-amino([[2-(morpholin-4-yl)phenyl]methyl]amino)methylidene]carbamoyl]-L-phenylalanine [Goldberg 2016b]; 4-[[(E)-amino([[2-(piperidin-1-yl)-5-(1,3-thiazol-2-yl)phenyl]methyl]amino)methylidene]carbamoyl]-L-phenylalanine [Goldberg 2016b]; 4-[[(E)-amino([[2-(piperidin-1-yl)-6-(trifluoromethyl)phenyl]methyl]amino)methylidene]carbamoyl]-L-phenylalanine [Goldberg 2016b]; 4-[[(E)-amino([[2-(piperidin-1-yl)phenyl]methyl]amino)methylidene]carbamoyl]-L-phenylalanine [Goldberg 2016b]; 4-[[(E)-amino([[2-(pyrrolidin-1-yl)phenyl]methyl]amino)methylidene]carbamoyl]-L-phenylalanine [Goldberg 2016b]; 4-[[(E)-amino([[2-(thiomorpholin-4-yl)phenyl]methyl]amino)methylidene]carbamoyl]-L-phenylalanine [Goldberg 2016b]; 4-[[(E)-amino([[2-chloro-6-(piperidin-1-yl)phenyl]methyl]amino)methylidene]carbamoyl]-L-phenylalanine [Goldberg 2016b]; 4-[[(E)-amino([[2-ethoxy-6-(piperidin-1-yl)phenyl]methyl]amino)methylidene]carbamoyl]-L-phenylalanine [Goldberg 2016b]; 4-[[(E)-amino([[2-methoxy-6-(piperidin-1-yl)phenyl]methyl]amino)methylidene]carbamoyl]-L-phenylalanine [Goldberg 2016b]; 4-[[(E)-amino([[2-methyl-6-(piperidin-1-yl)phenyl]methyl]amino)methylidene]carbamoyl]-L-phenylalanine [Goldberg 2016b]
Inhibitors (-) in Homo sapiens: 4-[[(E)-amino([[2-phenoxy-6-(piperidin-1-yl)phenyl]methyl]amino)methylidene]carbamoyl]-L-phenylalanine [Goldberg 2016b]; 4-[[(E)-amino([[3-(piperidin-1-yl)[1,1'-biphenyl]-2-yl]methyl]amino)methylidene]carbamoyl]-L-phenylalanine [Goldberg 2016b]; 4-[[(E)-amino([[3-chloro-2-(piperidin-1-yl)phenyl]methyl]amino)methylidene]carbamoyl]-L-phenylalanine [Goldberg 2016b]; 4-[[(E)-amino([[3-methoxy-2-(piperidin-1-yl)phenyl]methyl]amino)methylidene]carbamoyl]-L-phenylalanine [Goldberg 2016b]; 4-[[(E)-amino([[3-methyl-2-(piperidin-1-yl)phenyl]methyl]amino)methylidene]carbamoyl]-L-phenylalanine [Goldberg 2016b]; 4-[[(E)-amino([[4-(piperidin-1-yl)[1,1'-biphenyl]-3-yl]methyl]amino)methylidene]carbamoyl]-L-phenylalanine [Goldberg 2016b]; 4-[[(E)-amino([[4-chloro-2-(piperidin-1-yl)phenyl]methyl]amino)methylidene]carbamoyl]-L-phenylalanine [Goldberg 2016b]; 4-[[(E)-amino([[4-methoxy-2-(piperidin-1-yl)phenyl]methyl]amino)methylidene]carbamoyl]-L-phenylalanine [Goldberg 2016b]; 4-[[(E)-amino([[4-methyl-2-(piperidin-1-yl)phenyl]methyl]amino)methylidene]carbamoyl]-L-phenylalanine [Goldberg 2016b]; 4-[[(E)-amino([[5-chloro-2-(piperidin-1-yl)phenyl]methyl]amino)methylidene]carbamoyl]-L-phenylalanine [Goldberg 2016b]; 4-[[(E)-amino([[5-methoxy-2-(piperidin-1-yl)phenyl]methyl]amino)methylidene]carbamoyl]-L-phenylalanine [Goldberg 2016b]; 4-[[(E)-amino([[5-methyl-2-(piperidin-1-yl)phenyl]methyl]amino)methylidene]carbamoyl]-L-phenylalanine [Goldberg 2016b]; 4-[[(E)-amino[[([1,1'-biphenyl]-2-yl)methyl](methyl)amino]methylidene]carbamoyl]-L-phenylalanine [Goldberg 2016b]; 4-[[(E)-amino[[([1,1'-biphenyl]-2-yl)methyl]amino]methylidene]carbamoyl]-L-phenylalanine [Goldberg 2016b]; 4-[[(E)-amino[[([1,1'-biphenyl]-3-yl)methyl]amino]methylidene]carbamoyl]-L-phenylalanine [Goldberg 2016b]; 4-[[(E)-amino[[([1,1'-biphenyl]-4-yl)methyl]amino]methylidene]carbamoyl]-L-phenylalanine [Goldberg 2016b]; 4-[[(E)-amino[[2-([1,1'-biphenyl]-2-yl)ethyl]amino]methylidene]carbamoyl]-L-phenylalanine [Goldberg 2016b]; 4-[[(E)-amino[[3-([1,1'-biphenyl]-2-yl)propyl]amino]methylidene]carbamoyl]-L-phenylalanine [Goldberg 2016b]; 4-[[(E)-[[([1,1'-biphenyl]-2-yl)methyl]amino](methylamino)methylidene]carbamoyl]-L-phenylalanine [Goldberg 2016b]; LP-533401 [Goldberg 2016b]; LX-1033 [Goldberg 2016b]; 4-Chlorophenylalanine [Petrassi 2017]; LP533401 [Petrassi 2017]; NVS-TPH120 [Petrassi 2017]; NVS-TPH146 [Petrassi 2017]; NVS-TPH176 [Petrassi 2017]; NVS-TPH180 [Petrassi 2017]
Ki in Homo sapiens: 0.00082 mM for 1,10-phenanthroline (vs. tryptophan) [Hosoda 1977]; 0.0026 mM for 1,10-phenanthroline (vs. 2-amino-4-hydroxy-6-methyl-5,6,7,8-tetrahydropteridine) [Hosoda 1977]; 0.035 mM for L-5-hydroxytryptophan [Kowlessur 1999]; 0.15 mM for phenylalanine [Kowlessur 1999]; 0.161 mM for L-erythro-7,8-dihydrobiopterin (recombinant truncated enzyme) [McKinney 2001]; 0.0727 mM for L-phenylalanine (0.02 mM ferrous ammonium, 0.5 mM (6R)-L-erythro-5,6,7,8-tetrahydrobiopterin, 30°C) [Ogawa 2006]; 0.072 mM for L-tryptophan (catalytic domain of TPH1) [Windahl 2009]
IC50 in Homo sapiens: 0.000007 mM for 4-[4-amino-6-[(biphenyl-2-ylmethyl)amino]-1,3,5-triazin-2-yl]-L-phenylalanine [Jin 2009]; 0.000014 mM for 4-(4-amino-6-[[(4'-methylbiphenyl-4-yl)methyl]amino]-1,3,5-triazin-2-yl)-L-phenylalanine [Jin 2009]; 0.000019 mM for 4-[4-amino-6-[(1-tricyclo[3.3.1.1(3,7)]dec-1-ylethyl)amino]-1,3,5-triazin-2-yl]-L-phenylalanine [Jin 2009]; 0.000024 mM for 4-[4-amino-6-[(1-biphenyl-4-ylethyl)amino]-1,3,5-triazin-2-yl]-L-phenylalanine [Jin 2009]; 0.000024 mM for 4-[4-amino-6-[(naphthalen-2-ylmethyl)amino]-1,3,5-triazin-2-yl]-L-phenylalanine [Jin 2009]; 0.000026 mM for 4-(4-amino-6-[[(1R)-1-naphthalen-2-ylethyl]amino]-1,3,5-triazin-2-yl)-L-phenylalanine [Jin 2009]; 0.000038 mM for 4-[4-amino-6-[(biphenyl-3-ylmethyl)amino]-1,3,5-triazin-2-yl]-L-phenylalanine [Jin 2009]; 0.000044 mM for 4-(4-amino-6-[[(1S)-1-naphthalen-2-ylethyl]amino]-1,3,5-triazin-2-yl)-L-phenylalanine [Jin 2009]; 0.00005 mM for 4-(4-amino-6-[methyl[(1R)-1-naphthalen-2-ylethyl]amino]-1,3,5-triazin-2-yl)-L-phenylalanine [Jin 2009]; 0.000055 mM for 4-[4-amino-6-[(1-methyl-1-naphthalen-2-ylethyl)amino]-1,3,5-triazin-2-yl]-L-phenylalanine [Jin 2009]; 0.00006 mM for 4-[4-amino-6-[(biphenyl-4-ylmethyl)amino]-1,3,5-triazin-2-yl]-L-phenylalanine [Jin 2009]; 0.0001 mM for 4-[4-amino-6-[(3,4-dimethylbenzyl)amino]-1,3,5-triazin-2-yl]-L-phenylalanine [Jin 2009]; 0.00012 mM for 4-(4-amino-6-[[4-(trifluoromethyl)benzyl]amino]-1,3,5-triazin-2-yl)-L-phenylalanine [Jin 2009]; 0.00012 mM for 4-[4-amino-6-[(3-methyl-1-naphthalen-2-ylbutyl)amino]-1,3,5-triazin-2-yl]-L-phenylalanine [Jin 2009]; 0.00012 mM for 4-[4-amino-6-[(cyclohexylmethyl)amino]-1,3,5-triazin-2-yl]-L-phenylalanine [Jin 2009]; 0.00015 mM for 4-[4-amino-6-[(1-naphthalen-2-ylpropyl)amino]-1,3,5-triazin-2-yl]-L-phenylalanine [Jin 2009]; 0.00015 mM for 4-[4-amino-6-[(4-phenoxybenzyl)amino]-1,3,5-triazin-2-yl]-L-phenylalanine [Jin 2009]; 0.00016 mM for 4-[4-amino-6-([[4'-(trifluoromethyl)biphenyl-4-yl]methyl]amino)-1,3,5-triazin-2-yl]-L-phenylalanine [Jin 2009]; 0.00019 mM for 4-[4-[(1-naphthalen-2-ylethyl)amino]-1,3,5-triazin-2-yl]-L-phenylalanine [Jin 2009]; 0.00025 mM for 4-[4-amino-6-[(2-methyl-1-naphthalen-2-ylpropyl)amino]-1,3,5-triazin-2-yl]-L-phenylalanine [Jin 2009]; 0.00032 mM for 4-[4-amino-6-(2,2,2-trifluoro-1-naphthalen-2-ylethoxy)-1,3,5-triazin-2-yl]-L-phenylalanine [Jin 2009]; 0.00033 mM for 4-[4-amino-6-[(2,2,2-trifluoro-1-naphthalen-2-ylethyl)amino]-1,3,5-triazin-2-yl]-L-phenylalanine [Jin 2009]; 0.0005 mM for 4-[4-amino-6-(benzylamino)-1,3,5-triazin-2-yl]-L-phenylalanine [Jin 2009]
IC50 in Homo sapiens: 0.00061 mM for 4-[4-(methylamino)-6-[[(1R)-1-naphthalen-2-ylethyl]amino]-1,3,5-triazin-2-yl]-L-phenylalanine [Jin 2009]; 0.00156 mM for 4-[4-morpholin-4-yl-6-[(naphthalen-2-ylmethyl)amino]-1,3,5-triazin-2-yl]-L-phenylalanine [Jin 2009]; 0.000006 mM for 4-([(E)-amino[([2-(piperidin-1-yl)-6-[4-(trifluoromethyl)phenoxy]phenyl]methyl)amino]methylidene]carbamoyl)-L-phenylalanine (pH and temperature not specified in the publication) [Goldberg 2016b]; 0.000006 mM for 4-[[(E)-amino([[2-(3-chlorophenoxy)-6-(piperidin-1-yl)phenyl]methyl]amino)methylidene]carbamoyl]-L-phenylalanine (pH and temperature not specified in the publication) [Goldberg 2016b]; 0.000006 mM for 4-[[(E)-amino([[2-(3-methoxyphenoxy)-6-(piperidin-1-yl)phenyl]methyl]amino)methylidene]carbamoyl]-L-phenylalanine (pH and temperature not specified in the publication) [Goldberg 2016b]; 0.000007 mM for 4-[[(E)-amino([[2-(piperidin-1-yl)-5-(1,3-thiazol-2-yl)phenyl]methyl]amino)methylidene]carbamoyl]-L-phenylalanine (pH and temperature not specified in the publication) [Goldberg 2016b]; 0.000008 mM for 4-[[(E)-amino([[2-(3-methylphenoxy)-6-(piperidin-1-yl)phenyl]methyl]amino)methylidene]carbamoyl]-L-phenylalanine (pH and temperature not specified in the publication) [Goldberg 2016b]; 0.00001 mM for 4-([(E)-amino[([2-(piperidin-1-yl)-6-[2-(trifluoromethyl)phenoxy]phenyl]methyl)amino]methylidene]carbamoyl)-L-phenylalanine (pH and temperature not specified in the publication) [Goldberg 2016b]; 0.00001 mM for 4-[[(E)-amino([[2-(2-methoxyphenoxy)-6-(piperidin-1-yl)phenyl]methyl]amino)methylidene]carbamoyl]-L-phenylalanine (pH and temperature not specified in the publication) [Goldberg 2016b]; 0.000011 mM for 4-[[(E)-amino([[2-(2-azabicyclo[2.2.1]heptan-2-yl)phenyl]methyl]amino)methylidene]carbamoyl]-L-phenylalanine (pH and temperature not specified in the publication) [Goldberg 2016b]; 0.000011 mM for 4-[[(E)-amino([[2-(2-methylphenoxy)-6-(piperidin-1-yl)phenyl]methyl]amino)methylidene]carbamoyl]-L-phenylalanine (pH and temperature not specified in the publication) [Goldberg 2016b]; 0.000011 mM for 4-[[(E)-amino([[2-(4-chlorophenoxy)-6-(piperidin-1-yl)phenyl]methyl]amino)methylidene]carbamoyl]-L-phenylalanine (pH and temperature not specified in the publication) [Goldberg 2016b]; 0.000011 mM for 4-[[(E)-amino([[2-(piperidin-1-yl)-6-(trifluoromethyl)phenyl]methyl]amino)methylidene]carbamoyl]-L-phenylalanine (pH and temperature not specified in the publication) [Goldberg 2016b]; 0.000012 mM for 4-[[(E)-amino([[2-methyl-6-(piperidin-1-yl)phenyl]methyl]amino)methylidene]carbamoyl]-L-phenylalanine (pH and temperature not specified in the publication) [Goldberg 2016b]
IC50 in Homo sapiens: 0.000013 mM for 4-[[(E)-amino([[2-(azepan-1-yl)-6-phenoxyphenyl]methyl]amino)methylidene]carbamoyl]-L-phenylalanine (pH and temperature not specified in the publication) [Goldberg 2016b]; 0.000014 mM for 4-([(E)-amino[([2-(piperidin-1-yl)-6-[3-(trifluoromethyl)phenoxy]phenyl]methyl)amino]methylidene]carbamoyl)-L-phenylalanine (pH and temperature not specified in the publication) [Goldberg 2016b]; 0.000014 mM for 4-[[(E)-amino([[4-(piperidin-1-yl)[1,1'-biphenyl]-3-yl]methyl]amino)methylidene]carbamoyl]-L-phenylalanine (pH and temperature not specified in the publication) [Goldberg 2016b]; 0.000015 mM for 4-[[(E)-amino([[2-(2-chlorophenoxy)-6-(piperidin-1-yl)phenyl]methyl]amino)methylidene]carbamoyl]-L-phenylalanine (pH and temperature not specified in the publication) [Goldberg 2016b]; 0.000015 mM for 4-[[(E)-amino([[2-(2-methylpiperidin-1-yl)phenyl]methyl]amino)methylidene]carbamoyl]-L-phenylalanine (pH and temperature not specified in the publication) [Goldberg 2016b]; 0.000015 mM for 4-[[(E)-amino([[2-(4-methylphenoxy)-6-(piperidin-1-yl)phenyl]methyl]amino)methylidene]carbamoyl]-L-phenylalanine (pH and temperature not specified in the publication) [Goldberg 2016b]; 0.000016 mM for 4-[[(E)-amino([[2-(4-methoxyphenoxy)-6-(piperidin-1-yl)phenyl]methyl]amino)methylidene]carbamoyl]-L-phenylalanine (pH and temperature not specified in the publication) [Goldberg 2016b]; 0.000016 mM for 4-[[(E)-amino([[2-(azepan-1-yl)phenyl]methyl]amino)methylidene]carbamoyl]-L-phenylalanine (pH and temperature not specified in the publication) [Goldberg 2016b]; 0.000016 mM for 4-[[(E)-amino([[5-chloro-2-(piperidin-1-yl)phenyl]methyl]amino)methylidene]carbamoyl]-L-phenylalanine (pH and temperature not specified in the publication) [Goldberg 2016b]; 0.000016 mM for LX-1033 (pH and temperature not specified in the publication) [Goldberg 2016b]; 0.000017 mM for 4-[[(E)-amino([[2-(piperidin-1-yl)-6-(trifluoromethyl)phenyl]methyl]amino)methylidene]carbamoyl]-L-phenylalanine (pH and temperature not specified in the publication) [Goldberg 2016b]; 0.000018 mM for 4-[[(E)-amino([[2-methoxy-6-(piperidin-1-yl)phenyl]methyl]amino)methylidene]carbamoyl]-L-phenylalanine (pH and temperature not specified in the publication) [Goldberg 2016b]; 0.000019 mM for 4-[[(E)-amino([[2-(azepan-1-yl)-6-methoxyphenyl]methyl]amino)methylidene]carbamoyl]-L-phenylalanine (pH and temperature not specified in the publication) [Goldberg 2016b]; 0.00002 mM for 4-[[(E)-amino([[2-(3-methylpiperidin-1-yl)phenyl]methyl]amino)methylidene]carbamoyl]-L-phenylalanine (pH and temperature not specified in the publication) [Goldberg 2016b]
IC50 in Homo sapiens: 0.000022 mM for 4-[[(E)-amino([[2-(piperidin-1-yl)phenyl]methyl]amino)methylidene]carbamoyl]-L-phenylalanine (pH and temperature not specified in the publication) [Goldberg 2016b]; 0.000022 mM for 4-[[(E)-amino([[5-methoxy-2-(piperidin-1-yl)phenyl]methyl]amino)methylidene]carbamoyl]-L-phenylalanine (pH and temperature not specified in the publication) [Goldberg 2016b]; 0.000025 mM for 4-[[(E)-amino([[2-(3,5-dimethylpiperidin-1-yl)phenyl]methyl]amino)methylidene]carbamoyl]-L-phenylalanine (pH and temperature not specified in the publication) [Goldberg 2016b]; 0.000025 mM for 4-[[(E)-amino([[5-methyl-2-(piperidin-1-yl)phenyl]methyl]amino)methylidene]carbamoyl]-L-phenylalanine (pH and temperature not specified in the publication) [Goldberg 2016b]; 0.000026 mM for 4-[[(E)-amino([[2-phenoxy-6-(piperidin-1-yl)phenyl]methyl]amino)methylidene]carbamoyl]-L-phenylalanine (pH and temperature not specified in the publication) [Goldberg 2016b]; 0.000028 mM for 4-([(E)-amino[([2-(piperidin-1-yl)-6-[(propan-2-yl)oxy]phenyl]methyl)amino]methylidene]carbamoyl)-L-phenylalanine (pH and temperature not specified in the publication) [Goldberg 2016b]; 0.00003 mM for 4-[[(E)-amino([[2-(cyclohexyloxy)-6-(piperidin-1-yl)phenyl]methyl]amino)methylidene]carbamoyl]-L-phenylalanine (pH and temperature not specified in the publication) [Goldberg 2016b]; 0.000032 mM for 4-[[(E)-amino([[2-(pyrrolidin-1-yl)phenyl]methyl]amino)methylidene]carbamoyl]-L-phenylalanine (pH and temperature not specified in the publication) [Goldberg 2016b]; 0.000033 mM for 4-[[(E)-amino([[2-(4-methoxypiperidin-1-yl)phenyl]methyl]amino)methylidene]carbamoyl]-L-phenylalanine (pH and temperature not specified in the publication) [Goldberg 2016b]; 0.000033 mM for 4-[[(E)-amino([[2-chloro-6-(piperidin-1-yl)phenyl]methyl]amino)methylidene]carbamoyl]-L-phenylalanine (pH and temperature not specified in the publication) [Goldberg 2016b]; 0.000034 mM for 4-[[(E)-amino([[3-(piperidin-1-yl)[1,1'-biphenyl]-2-yl]methyl]amino)methylidene]carbamoyl]-L-phenylalanine (pH and temperature not specified in the publication) [Goldberg 2016b]; 0.000035 mM for 4-[[(E)-amino([[3-methoxy-2-(piperidin-1-yl)phenyl]methyl]amino)methylidene]carbamoyl]-L-phenylalanine (pH and temperature not specified in the publication) [Goldberg 2016b]; 0.000038 mM for 4-[[(E)-amino([[2-(4-benzylpiperidin-1-yl)phenyl]methyl]amino)methylidene]carbamoyl]-L-phenylalanine (pH and temperature not specified in the publication) [Goldberg 2016b]
IC50 in Homo sapiens: 0.000043 mM for 4-[[(E)-amino([[2-ethoxy-6-(piperidin-1-yl)phenyl]methyl]amino)methylidene]carbamoyl]-L-phenylalanine (pH and temperature not specified in the publication) [Goldberg 2016b]; 0.000045 mM for 4-[[(E)-amino([[2-(3-azabicyclo[3.1.0]hexan-3-yl)phenyl]methyl]amino)methylidene]carbamoyl]-L-phenylalanine (pH and temperature not specified in the publication) [Goldberg 2016b]; 0.000046 mM for 4-[[(E)-amino([[3-methyl-2-(piperidin-1-yl)phenyl]methyl]amino)methylidene]carbamoyl]-L-phenylalanine (pH and temperature not specified in the publication) [Goldberg 2016b]; 0.000053 mM for 4-[[(E)-amino([[2-(cyclobutyloxy)-6-(piperidin-1-yl)phenyl]methyl]amino)methylidene]carbamoyl]-L-phenylalanine (pH and temperature not specified in the publication) [Goldberg 2016b]; 0.000054 mM for 4-[[(E)-amino([[2-(4-phenylpiperidin-1-yl)phenyl]methyl]amino)methylidene]carbamoyl]-L-phenylalanine (pH and temperature not specified in the publication) [Goldberg 2016b]; 0.000058 mM for 4-[[(E)-amino([[2-(thiomorpholin-4-yl)phenyl]methyl]amino)methylidene]carbamoyl]-L-phenylalanine (pH and temperature not specified in the publication) [Goldberg 2016b]; 0.000061 mM for 4-[[(E)-amino([[4-methoxy-2-(piperidin-1-yl)phenyl]methyl]amino)methylidene]carbamoyl]-L-phenylalanine (pH and temperature not specified in the publication) [Goldberg 2016b]; 0.000061 mM for 4-[[(E)-amino[[2-([1,1'-biphenyl]-2-yl)ethyl]amino]methylidene]carbamoyl]-L-phenylalanine (pH and temperature not specified in the publication) [Goldberg 2016b]; 0.000066 mM for 4-[[(E)-amino([[3-chloro-2-(piperidin-1-yl)phenyl]methyl]amino)methylidene]carbamoyl]-L-phenylalanine (pH and temperature not specified in the publication) [Goldberg 2016b]; 0.000069 mM for 4-[[(E)-amino([[4-methyl-2-(piperidin-1-yl)phenyl]methyl]amino)methylidene]carbamoyl]-L-phenylalanine (pH and temperature not specified in the publication) [Goldberg 2016b]; 0.000074 mM for 4-[[(E)-amino([[4-chloro-2-(piperidin-1-yl)phenyl]methyl]amino)methylidene]carbamoyl]-L-phenylalanine (pH and temperature not specified in the publication) [Goldberg 2016b]; 0.000099 mM for 4-[[(E)-amino([[2-(diethylamino)phenyl]methyl]amino)methylidene]carbamoyl]-L-phenylalanine (pH and temperature not specified in the publication) [Goldberg 2016b]; 0.000106 mM for 4-[[(E)-amino([[2-(4-hydroxypiperidin-1-yl)phenyl]methyl]amino)methylidene]carbamoyl]-L-phenylalanine (pH and temperature not specified in the publication) [Goldberg 2016b]; 0.000106 mM for 4-[[(E)-amino([[2-(morpholin-4-yl)phenyl]methyl]amino)methylidene]carbamoyl]-L-phenylalanine (pH and temperature not specified in the publication) [Goldberg 2016b]
IC50 in Homo sapiens: 0.000129 mM for 4-[[(E)-amino([[2-(azetidin-1-yl)phenyl]methyl]amino)methylidene]carbamoyl]-L-phenylalanine (pH and temperature not specified in the publication) [Goldberg 2016b]; 0.000165 mM for 4-[[(E)-amino[[([1,1'-biphenyl]-2-yl)methyl]amino]methylidene]carbamoyl]-L-phenylalanine (pH and temperature not specified in the publication) [Goldberg 2016b]; 0.00018 mM for LP-533401 (pH and temperature not specified in the publication) [Goldberg 2016b]; 0.000335 mM for 4-[[(E)-amino([[2-(2H-1,2,3-triazol-2-yl)phenyl]methyl]amino)methylidene]carbamoyl]-L-phenylalanine (pH and temperature not specified in the publication) [Goldberg 2016b]; 0.000405 mM for 4-[[(E)-amino[[([1,1'-biphenyl]-3-yl)methyl]amino]methylidene]carbamoyl]-L-phenylalanine (pH and temperature not specified in the publication) [Goldberg 2016b]; 0.000501 mM for 4-[[(E)-amino([[2-(1H-pyrazol-1-yl)phenyl]methyl]amino)methylidene]carbamoyl]-L-phenylalanine (pH and temperature not specified in the publication) [Goldberg 2016b]; 0.000599 mM for 4-[[(E)-amino[[3-([1,1'-biphenyl]-2-yl)propyl]amino]methylidene]carbamoyl]-L-phenylalanine (pH and temperature not specified in the publication) [Goldberg 2016b]; 0.000666 mM for 4-[[(E)-amino([[2-(3-methyl-1H-pyrazol-1-yl)phenyl]methyl]amino)methylidene]carbamoyl]-L-phenylalanine (pH and temperature not specified in the publication) [Goldberg 2016b]; 0.000974 mM for 4-([(E)-amino[([1,1'-biphenyl]-2-yl)amino]methylidene]carbamoyl)-L-phenylalanine (pH and temperature not specified in the publication) [Goldberg 2016b]; 0.001625 mM for 4-[[(E)-amino[[([1,1'-biphenyl]-2-yl)methyl](methyl)amino]methylidene]carbamoyl]-L-phenylalanine (pH and temperature not specified in the publication) [Goldberg 2016b]; 0.001844 mM for 4-[[(E)-amino([[2-(1H-1,2,4-triazol-1-yl)phenyl]methyl]amino)methylidene]carbamoyl]-L-phenylalanine (pH and temperature not specified in the publication) [Goldberg 2016b]; 0.002014 mM for 4-[[(E)-[[([1,1'-biphenyl]-2-yl)methyl]amino](methylamino)methylidene]carbamoyl]-L-phenylalanine (pH and temperature not specified in the publication) [Goldberg 2016b]; 0.0022 mM for 4-[[(E)-amino[[([1,1'-biphenyl]-4-yl)methyl]amino]methylidene]carbamoyl]-L-phenylalanine (pH and temperature not specified in the publication) [Goldberg 2016b]; 0.005107 mM for 4-[[(E)-amino([[2-(4-methyl-1H-imidazol-1-yl)phenyl]methyl]amino)methylidene]carbamoyl]-L-phenylalanine (pH and temperature not specified in the publication) [Goldberg 2016b]; 0.011036 mM for 4-[[(E)-amino(benzylamino)methylidene]carbamoyl]-L-phenylalanine (pH and temperature not specified in the publication) [Goldberg 2016b]
IC50 in Homo sapiens: 0.02 mM for 4-[(diaminomethylidene)carbamoyl]-L-phenylalanine (pH and temperature not specified in the publication) [Goldberg 2016b]; 0.000021 mM for NVS-TPH120 (isoform TPH-1, at pH 7.0 and 25°C) [Petrassi 2017]; 0.000039 mM for NVS-TPH180 (isoform TPH-1, at pH 7.0 and 25°C) [Petrassi 2017]; 0.000103 mM for LP533401 (isoform TPH-1, at pH 7.0 and 25°C) [Petrassi 2017]; 0.000103 mM for LP533401 (isoform TPH-2, at pH 7.0 and 25°C) [Petrassi 2017]; 0.000174 mM for NVS-TPH176 (isoform TPH-1, at pH 7.0 and 25°C) [Petrassi 2017]; 0.000271 mM for NVS-TPH146 (isoform TPH-1, at pH 7.0 and 25°C) [Petrassi 2017]; 0.00155 mM for 4-Chlorophenylalanine (isoform TPH-2, at pH 7.0 and 25°C) [Petrassi 2017]; 0.00449 mM for 4-Chlorophenylalanine (isoform TPH-1, at pH 7.0 and 25°C) [Petrassi 2017]; 0.01 mM for NVS-TPH146 (IC50 above 0.01 mM, isoform TPH-2, at pH 7.0 and 25°C) [Petrassi 2017]; 0.01 mM for NVS-TPH176 (IC50 above 0.01 mM, isoform TPH-2, at pH 7.0 and 25°C) [Petrassi 2017]; 0.01 mM for NVS-TPH180 (IC50 above 0.01 mM, isoform TPH-2, at pH 7.0 and 25°C) [Petrassi 2017]; 0.01 mM for NVS-TPH120 (IC50 above 0.01 mM, isoform TPH-2, at pH 7.0 and 25°C) [Petrassi 2017]
KM in Homo sapiens: 1.2% O2 with 0.2 mM 2-amino-4-hydroxy-6-methyl-5,6,7,8-tetrahydropteridine, 7.1% O2 with 0.4 mM 2-amino-4-hydroxy-6,7-dimethyl-5,6,7,8-tetrahydropteridine [Hosoda 1977]; 0.05 mM for 2-amino-4-hydroxy-6-methyl-5,6,7,8-tetrahydropteridine [Hosoda 1977]; 0.105 mM for 2-amino-4-hydroxy-6,7-dimethyl-5,6,7,8-tetrahydropteridine [Hosoda 1977]; 0.02 mM for L-tryptophan (cofactor (6R)-5,6,7,8-tetrahydrobipterin) [Kowlessur 1999]; 0.023 mM for L-tryptophan (cofactor 6-methyl-5,6,7,8-tetrahydrobipterin) [Kowlessur 1999]; 0.045 mM for (6R)-5,6,7,8-tetrahydrobiopterin (substrate tryptophan) [Kowlessur 1999]; 0.075 mM for 6-methyl-5,6,7,8-tetrahydrobiopterin (substrate tryptophan) [Kowlessur 1999]; 0.09 mM for L-phenylalanine (cofactor (6R)-5,6,7,8-tetrahydrobipterin) [Kowlessur 1999]; 2.1 mM for (7R)-5,6,7,8-tetrahydrobiopterin (substrate tryptophan) [Kowlessur 1999]; 0.017 mM for L-tryptophan (F313W mutant, recombinant N-terminal truncated enzyme) [McKinney 2001]; 0.022 mM for L-phenylalanine (F313W mutant, recombinant N-terminal truncated enzyme) [McKinney 2001]; 0.033 mM for L-tryptophan (recombinant N-terminal truncated enzyme) [McKinney 2001]; 0.048 mM for L-phenylalanine (recombinant N-terminal truncated enzyme) [McKinney 2001]; 0.0078 mM for L-tryptophan (doubly truncated enzyme form DELTANH102-DELTACOOH402) [Wang 2002]; 0.0265 mM for (6R)-L-erytho-5,6,7,8-tetrahydrobiopterin (doubly truncated enzyme form DELTANH102-DELTACOOH402) [Wang 2002]; 0.0106 mM for L-tryptophan (TPH1 fusion protein with maltose-binding protein) [McKinney 2005]; 0.0128 mM for (6R)-L-erytho-5,6,7,8-tetrahydrobiopterin (TPH2 fusion protein with maltose-binding protein) [McKinney 2005]; 0.0131 mM for L-tryptophan (TPH2, in vitro transcription and translation product) [McKinney 2005]; 0.0202 mM for (6R)-L-erytho-5,6,7,8-tetrahydrobiopterin (TPH2) [McKinney 2005]; 0.0228 mM for L-tryptophan (TPH1) [McKinney 2005]; 0.027 mM for (6R)-L-erytho-5,6,7,8-tetrahydrobiopterin (TPH1 fusion protein with maltose-binding protein) [McKinney 2005]; 0.039 mM for (6R)-L-erytho-5,6,7,8-tetrahydrobiopterin (TPH1) [McKinney 2005]; 0.0403 mM for L-tryptophan (TPH2) [McKinney 2005]; 0.0434 mM for L-tryptophan (TPH2 fusion protein with maltose-binding protein) [McKinney 2005]; 0.111 mM for L-tryptophan (TPH1. in vitro transcription and translation product) [McKinney 2005]; 0.146 mM for (6R)-L-erytho-5,6,7,8-tetrahydrobiopterin (TPH1, in vitro transcription and translation product) [McKinney 2005]
KM in Homo sapiens: 0.281 mM for (6R)-L-erytho-5,6,7,8-tetrahydrobiopterin (TPH2, in vitro transcription and translation product) [McKinney 2005]; 0.01789 mM for (6R)-L-erythro-5,6,7,8-tetrahydrobiopterin [Hasegawa 2005]; 0.02426 mM for L-tryptophan [Hasegawa 2005]; isozymes TPH1 and TPH2 kinetics, overview [Winge 2007]; 0.0147 mM for tetrahydrobiopterin (pH 7.0, 30°C, recombinant mutant P449R fusion enzyme) [Winge 2007]; 0.0186 mM for L-tryptophan (pH 7.0, 30°C, recombinant mutant R441H fusion enzyme) [Winge 2007]; 0.0217 mM for tetrahydrobiopterin (pH 7.0, 30°C, recombinant wild-type TPH2 fusion enzyme) [Winge 2007]; 0.0249 mM for tetrahydrobiopterin (pH 7.0, 30°C, recombinant mutant R441H fusion enzyme) [Winge 2007]; 0.0255 mM for L-tryptophan (pH 7.0, 30°C, recombinant mutant P449R fusion enzyme) [Winge 2007]; 0.0282 mM for L-tryptophan (pH 7.0, 30°C, recombinant wild-type TPH2 fusion enzyme) [Winge 2007]; 0.0289 mM for tetrahydrobiopterin (pH 7.0, 30°C, recombinant detagged mutant R441H) [Winge 2007]; 0.0334 mM for L-tryptophan (pH 7.0, 30°C, recombinant detagged mutant R441H) [Winge 2007]; 0.0413 mM for L-tryptophan [Winge 2007]; 0.0413 mM for L-tryptophan (pH 7.0, 30°C, recombinant detagged wild-type TPH2) [Winge 2007]; 0.0511 mM for L-tryptophan (pH 7.0, 30°C, recombinant detagged mutant P449R) [Winge 2007]; 0.0518 mM for tetrahydrobiopterin (pH 7.0, 30°C, recombinant detagged mutant P449R) [Winge 2007]; 0.0684 mM for (6R)-L-erythro-5,6,7,8-tetrahydrobiopterin [Winge 2007]; 0.0684 mM for tetrahydrobiopterin (pH 7.0, 30°C, recombinant detagged wild-type TPH2) [Winge 2007]; 0.0132 mM for L-tryptophan (0.02 mM ferrous ammonium, 0.5 mM (6R)-L-erythro-5,6,7,8-tetrahydrobiopterin, 30°C) [Ogawa 2006]; kinetics of phosphorylated and non-phosphorylated wild-type and mutant enzymes [Winge 2008]; 0.0351 mM for tetrahydrobiopterin (pH 7.0, 30°C, recombinant non-phosphorylated wild-type TPH2) [Winge 2008]; 0.0423 mM for tetrahydrobiopterin (pH 7.0, 30°C, recombinant phosphorylated wild-type TPH2) [Winge 2008]; 0.0449 mM for L-tryptophan (pH 7.0, 30°C, recombinant phosphorylated wild-type TPH2) [Winge 2008]; 0.0545 mM for L-tryptophan (pH 7.0, 30°C, recombinant non-phosphorylated wild-type TPH2) [Winge 2008]; kinetics of wild-type isozyme TPH1, overview [Tenner 2007]; kinetics of wild-type isozyme TPH2 and of TPH2 deletion mutants, overview [Tenner 2007]; 0.015 mM for tetrahydrobiopterin (pH 7.0, 30°C, recombinant isozyme TPH1) [Tenner 2007]; 0.053 mM for 6-methyl-tetrahydropterin (pH 7.0, 30°C, recombinant isozyme TPH1) [Tenner 2007]
KM in Homo sapiens: 0.077 mM for tetrahydrobiopterin (pH 7.0, 30°C, recombinant isozyme TPH2) [Tenner 2007]; 0.802 mM for 6-methyl-tetrahydropterin (pH 7.0, 30°C, recombinant isozyme TPH2) [Tenner 2007]; 0.015 mM for L-tryptophan (catalytic domain of TPH2) [Windahl 2009]; 0.0228 mM for L-tryptophan (catalytic domain of TPH1) [Windahl 2009]; 0.0265 mM for tetrahydrobiopterin (catalytic domain of TPH2) [Windahl 2009]; 0.109 mM for O2 (catalytic domain of TPH1) [Windahl 2009]; 0.273 mM for O2 (catalytic domain of TPH2) [Windahl 2009]; 0.315 mM for tetrahydrobiopterin (catalytic domain of TPH1) [Windahl 2009]
kcat in Homo sapiens: 1.383 s-1 for O2 (catalytic domain of TPH1) [Windahl 2009]; 2.167 s-1 for tetrahydrobiopterin (catalytic domain of TPH1) [Windahl 2009]; 2.67 s-1 for L-tryptophan (catalytic domain of TPH1) [Windahl 2009]; 4.567 s-1 for tetrahydrobiopterin (catalytic domain of TPH2) [Windahl 2009]; 5.03 s-1 for L-tryptophan (catalytic domain of TPH2) [Windahl 2009]; 6.73 s-1 for O2 (catalytic domain of TPH2) [Windahl 2009]
Specific activity in Homo sapiens: 0.000018 µmol/min/mg (enzyme from carconoid tumor) [Hosoda 1977]; 0.6 µmol/min/mg (recombinant pineal enzyme) [Kowlessur 1999]; 0.000064 µmol/min/mg (recombinant mutant R441H TPH2 in HEK-293 cells) [Winge 2007]; 0.00052 µmol/min/mg (recombinant wild-type TPH2 in HEK-293 cells) [Winge 2007]; 0.00165 µmol/min/mg (recombinant mutant P449R TPH2 in HEK-293 cells) [Winge 2007]
Function in Homo sapiens: malfunction (serveral single nucleotide polymorphisms are associated with depression, suicidal behavior and bipolar disorder) [Matthes 2010]; metabolism (tryptophan hydroxylase 1 is the rate limiting enzyme in the biosynthesis off serotonin) [Goldberg 2016b]
Expression in Homo sapiens: down-regulated (enzyme expression is reduced in ganglionic bowel in those affected by pre-operative Hirschsprung's-associated enterocolitis compared to those without Hirschsprung's-associated enterocolitis and healthy controls) [Coyle 2016]

Enzyme: EC 1.14.16.4: tryptophan 5-monooxygenase.

References:
[Hosoda 1977] Hosoda, S.; Nakamura, W.; Takatsuki, K. Properties of tryptophan hydroxylase from human carcinoid tumor (1977), Biochim. Biophys. Acta, 482, 27-34.
[Kowlessur 1999] Kowlessur, D.; Kaufman, S. Cloning and expression of recombinant human pineal tryptophan hydroxylase in Escherichia coli: purification and characterization of the cloned enzyme (1999), Biochim. Biophys. Acta, 1434, 317-330.
[McKinney 2001] McKinney, J.; Teigen, K.; Froystein, N.A.; Salauen, C.; Knappskog, P.M.; Haavik, J.; Martinez, A. Conformation of the substrate and pterin cofactor bound to human tryptophan hydroxylase. Important role of Phe313 in substrate specificity (2001), Biochemistry, 40, 15591-15601.
[Wang 2002] Wang, L.; Erlandsen, H.; Haavik, J.; Knappskog, P.M.; Stevens, R.C. Three-dimensional structure of human tryptophan hydroxylase and its implications for the biosynthesis of the neutrotransmitters serotonin and melatonin (2002), Biochemistry, 41, 12569-12574.
[McKinney 2005] McKinney, J.; Knappskog, P.M.; Haavik, J. Different properties of the central and peripheral forms of human tryptophan hydroxylase (2005), J. Neurochem., 92, 311-320.
[Hasegawa 2005] Hasegawa, H.; Ichiyama, A. Distinctive iron requirement of tryptophan 5-monooxygenase: TPH1 requires dissociable ferrous iron (2005), Biochem. Biophys. Res. Commun., 338, 277-284.
[Winge 2007] Winge, I.; McKinney, J.A.; Knappskog, P.M.; Haavik, J. Characterization of wild-type and mutant forms of human tryptophan hydroxylase 2 (2007), J. Neurochem., 100, 1648-1657.
[Ogawa 2006] Ogawa, S.; Ichinose, H. Effect of metals and phenylalanine on the activity of human tryptophan hydroxylase-2: comparison with that on tyrosine hydroxylase activity (2006), Neurosci. Lett., 401, 261-265.
[Winge 2008] Winge, I.; McKinney, J.A.; Ying, M.; DSantos, C.S.; Kleppe, R.; Knappskog, P.M.; Haavik, J. Activation and stabilization of human tryptophan hydroxylase 2 by phosphorylation and 14-3-3 binding (2008), Biochem. J., 410, 195-204.
[Tenner 2007] Tenner, K.; Walther, D.; Bader, M. Influence of human tryptophan hydroxylase 2 N- and C-terminus on enzymatic activity and oligomerization (2007), J. Neurochem., 102, 1887-1894.
[Jin 2009] Jin, H.; Cianchetta, G.; Devasagayaraj, A.; Gu, K.; Marinelli, B.; Samala, L.; Scott, S.; Stouch, T.; Tunoori, A.; Wang, Y.; Zang, Y.; Zhang, C.; David Kimball, S.; Main, A.J.; Ding, Z.M.; Sun, W.; Yang, Q.; Yu, X.Q.; Powell, D.R.; Wilson, A.; Liu, Q.; Shi, Z.C. Substituted 3-(4-(1,3,5-triazin-2-yl)-phenyl)-2-aminopropanoic acids as novel tryptophan hydroxylase inhibitors (2009), Bioorg. Med. Chem. Lett., 19, 5229-5232.
[Windahl 2009] Windahl, M.; Boesen, J.; Karlsen, P.; Christensen, H. Expression, purification and enzymatic characterization of the catalytic domains of human tryptophan hydroxylase isoforms (2009), Protein J., 28, 400-406.
[Matthes 2010] Matthes, S.; Mosienko, V.; Bashammakh, S.; Alenina, N.; Bader, M. Tryptophan hydroxylase as novel target for the treatment of depressive disorders (2010), Pharmacology, 85, 95-109.
[Goldberg 2016b] Goldberg, D.R.; De Lombaert, S.; Aiello, R.; Bourassa, P.; Barucci, N.; Zhang, Q.; Paralkar, V.; Stein, A.J.; Valentine, J.; Zavadoski, W. Discovery of acyl guanidine tryptophan hydroxylase-1 inhibitors (2016), Bioorg. Med. Chem. Lett., 26, 2855-2860 .
[Petrassi 2017] Petrassi, M.; Barber, R.; Be, C.; Beach, S.; Cox, B.; DSouza, A.M.; Duggan, N.; Hussey, M.; Fox, R.; Hunt, P.; Jarai, G.; Kosaka, T.; Oakley, P.; Patel, V.; Press, N.; Rowlands, D.; Scheufler, C.; Schmidt, O.; Srinivas, H.; Turner, M.; Turner, R.; Westwick, J.; Wolfreys, A.; Pathan, N.; Watson, S.; Thomas, M. Identification of a novel allosteric inhibitory site on tryptophan hydroxylase 1 enabling unprecedented selectivity over all related hydroxylases (2017), Front. Pharmacol., 8, 240 .
[Coyle 2016] Coyle, D.; Murphy, J.M.; Doyle, B.; ODonnell, A.M.; Gillick, J.; Puri, P. Altered tryptophan hydroxylase 2 expression in enteric serotonergic nerves in Hirschsprungs-associated enterocolitis (2016), World J. Gastroenterol., 22, 4662-4672 .